Glycolate oxidase subunit glcD (glcD, PA5355)

Organism: Pseudomonas aeruginosa PAO1
General function: Involved in catalytic activity
Specific function: Specific function unknown

Reactions:
(S)-2-Hydroxyacid + Oxygen <=> 2-Oxo acid + Hydrogen peroxide
Glycolic acid + an oxidized electron-transfer flavoprotein? => Reduced acceptor + Glyoxylic acid
2 Glycolic acid + 2 an oxidized electron-transfer flavoprotein? => 2 Reduced acceptor + 2 Glyoxylic acid
an (S)-2-hydroxyacid + oxygen => hydrogen peroxide + a 2-oxo carboxylate
Acceptor + glycolate => Donor-H2 + glyoxylate

Pathways:
Glyoxylate and dicarboxylate metabolism (pae00630); Metabolic pathways (pae01100); Microbial metabolism in diverse environments (pae01120)

Metabolites:
2-Demethylmenaquinol 8; 2-Demethylmenaquinone 8; Glycolate; Glycolic acid; Glyoxylic acid; Hydrogen peroxide; Menaquinol 8; Oxygen; Ubiquinol-8; Ubiquinone-8

Gene Ontology:
Component: glycolate oxidase complex; macromolecular complex; protein complex
Function: (S)-2-hydroxy-acid oxidase activity; adenyl nucleotide binding; binding; catalytic activity; FAD or FADH2 binding; glycolate oxidase activity; nucleoside binding; oxidoreductase activity; oxidoreductase activity, acting on CH-OH group of donors; oxidoreductase activity, acting on the CH-OH group of donors, oxygen as acceptor; purine nucleoside binding